glycolate and glyoxylate degradation II

Source: MetaCyc pathway diagram

Identifier: GLYOXDEG-PWY

Processes:
1. A + glycolate => glyoxylate + A(H2)
   catalysed by: glycolate oxidase; AT5G06580 [cytoplasm]; glycolate dehydrogenase (GlcD, GlcF, GlcE) (inhibited by Zn2+, Hg2+, potassium cyanide, p-chloromercuribenzoate, copper sulfate)
2. glyoxylate + acetyl-CoA + H2O => coenzyme A + H+ + (S)-malate
   catalysed by: malate synthase; GlcB [plasma membrane] (needs or is activated by Mg2+ [plasma membrane], Mn2+ [plasma membrane]) (inhibited by 3-bromopyruvate [plasma membrane], (S)-malate [plasma membrane], oxalate [plasma membrane], phosphoenolpyruvate [plasma membrane]); GlcB [plasma membrane]; AceB (needs or is activated by Mg2+) (inhibited by oxalate, pyruvate); YIR031C; GlcB (needs or is activated by Mg2+) (inhibited by pyruvate, glycolate, oxalate); MLS; malate/β-methylmalate synthase; YNL117W
